Lactic Acid
Danio rerio, Comparative Toxicogenomics Database, MeSH D019344

Effects on cell and tissue processes:
- [bisphenol B affects carbohydrate metabolic process] which affects the abundance of Lactic Acid, in Tissues (PMID 36152365)
- [betulin affects lactate metabolic process] which results in decreased abundance of Lactic Acid, in Testis, Intracellular Space (PMID 33722738)
- [bisphenol A affects lactate metabolic process] which results in decreased abundance of Lactic Acid, in Testis (PMID 34775058)
- [cyanoginosin LR affects lactate metabolic process] which affects the abundance of Lactic Acid, in Intestines (PMID 34438504)
- cyanoginosin LR affects the reaction [[Glyphosate affects lactate metabolic process] which affects the abundance of Lactic Acid], in Intestines (PMID 34438504)
- [Glyphosate affects lactate metabolic process] which affects the abundance of Lactic Acid, in Intestines (PMID 34438504)
- Glyphosate affects the reaction [[cyanoginosin LR affects lactate metabolic process] which affects the abundance of Lactic Acid], in Intestines (PMID 34438504)
- [mefentrifluconazole affects lactate metabolic process] which affects the abundance of Lactic Acid, in Liver (PMID 34999168)
- [Water Pollutants, Chemical affects lactate metabolic process] which results in decreased abundance of Lactic Acid, in Testis, Intracellular Space (PMID 33722738)
- [prothioconazole affects regulation of carbohydrate metabolic process] which results in decreased abundance of Lactic Acid, in Embryo, Nonmammalian (PMID 31574395)
